Regulog: Bamb_4265 - Burkholderia
Species: Burkholderia
Database: RegPrecise 3
Regulator family: GntR/MocR
Regulator type: Transcription factor
Genomes: Burkholderia vietnamiensis G4 (1 genes); Burkholderia cepacia AMMD (1 genes); Burkholderia sp. 383 (1 genes); Burkholderia glumae BGR1 (1 genes)
Most common sites: AACTGTACGGA-(7)-TCAGTACAGTT-(6)-AATTGTATTGG, AACTGTACGGT-(7)-CCAGTACAGTT-(6)-AATTGTATTGG, AACTGTACGGC-(7)-CCAGTACAGTT-(6)-AATTGTATTGG, ATCTGTACGGC-(7)-TCAGTACAGTT-(6)-AATTGTGCTGC

Regulated gene orthologs, most conserved first:
- COG697 (Permease of the drug/metabolite transporter (DMT) superfamily, COG697(RhaT)): 4 of 4 genomes (Bcep1808_5369, Bamb_4264, Bcep18194_B0829, bglu_2g04000)
